ferrocytochrome-c:oxygen oxidoreductase
KEGG reaction R00081

Equation
Oxygen + 4 Ferrocytochrome c + 8 H+ <=> 4 Ferricytochrome c + 2 H2O + 4 H+

Compounds
- H2O (C00001, H2O)
- Oxygen (C00007, O2)
- H+ (C00080, H)
- Ferricytochrome c (C00125, C42H44FeN8O8S2R4)
- Ferrocytochrome c (C00126, C42H44FeN8O8S2R4)

Substrate-product pairs
- Ferricytochrome c / Ferrocytochrome c (RC00016)

Pathways
- Metabolic pathways (map01100)

Modules
- Cytochrome c oxidase (M00154)
- Cytochrome c oxidase, prokaryotes (M00155)
- Cytochrome c oxidase, cbb3-type (M00156)

Enzymes
- cytochrome-c oxidase (EC 7.1.1.9)
- 1.9.6.1 nitrate reductase (cytochrome) (EC 1.7.2.1)

Cross-references
- RHEA: 11439
